cellulose biosynthesis

Organisms with evidence: Arabidopsis thaliana
Source: PlantCyc 17.0

Reaction steps:
1. UDP-α-D-glucose + cellulose => cellulose + UDP (EC 2.4.1.12; CELLULOSE-SYNTHASE-UDP-FORMING-RXN)
   enzyme: UDP-glucose:1,4-β-D-glucan 4-β-D-glucosyltransferase [Arabidopsis thaliana], encoded by CesA6 (AT5G64740); evidence: PMID 11148287. Note: Mutant phenotype suggesting this cellulose synthase isoform is involved in the primary cell wall cellulose synthesis.
   enzyme: UDP-glucose:1,4-β-D-glucan 4-β-D-glucosyltransferase [Arabidopsis thaliana], encoded by CesA7 (AT5G17420); evidence: PMID 12165296. Note: The cellulose content of CesA7 mutant is reduced by about 80%. The mutant has irregular xylem cell shape. All the evidence suggests that this cellulose synthase isoform is involved in the secondary cell wall cellulose synthesis.
   enzyme: UDP-glucose:1,4-β-D-glucan 4-β-D-glucosyltransferase [Arabidopsis thaliana], encoded by CesA4 (AT5G44030); evidence: PMID 12538856. Note: The cellulose content of CesA4 mutant is reduced by about 80%. The mutant has irregular xylem cell shape. All the evidence suggests that this cellulose synthase isoform is involved in the secondary cell wall cellulose synthesis. The CesA4, CesA7, and CesA8 isoforms co-immunoprecipitate suggesting they are components of the same protein complex.
   enzyme: cellulose synthase [Arabidopsis thaliana], encoded by AT4G39350
   enzyme: UDP-glucose:1,4-β-D-glucan 4-β-D-glucosyltransferase [Arabidopsis thaliana], encoded by CesA1 (AT4G32410); evidence: PMID 12068120. Note: This cellulose synthase isoform is involved in the primary cell wall cellulose synthesis. Transgenic plants expressing antisense cellulose synthase constructs have reduced cellulose content.
   enzyme: UDP-glucose:1,4-β-D-glucan 4-β-D-glucosyltransferase [Arabidopsis thaliana], encoded by CesA3 (AT5G05170); evidence: PMID 12068120. Note: This cellulose synthase isoform is involved in the primary cell wall cellulose synthesis. Transgenic plants expressing antisense cellulose synthase constructs have reduced cellulose content. Over-expression of CesA3 does not complement the CesA1 mutant suggesting the two isoforms are not functional redundant.
   enzyme: UDP-glucose:1,4-β-D-glucan 4-β-D-glucosyltransferase [Arabidopsis thaliana], encoded by CesA8 (AT4G18780); evidence: PMID 9165747. Note: The CesA8 mutants have reduced cellulose content. The mutants have irregular xylem cell shape. All the evidence suggests that this cellulose synthase isoform is involved in the secondary cell wall cellulose synthesis.

Genes (7): CesA6, CesA7, CesA4, AT4G39350, CesA1, CesA3, CesA8

Identifier: PWY-1001
Pathway class: Primary Cell Wall; Secondary Cell Wall; Polysaccharide Biosynthesis
References: PMID 12514238, 11778054, 11351091, 12068120

Summary:
Cellulose is present universally in the cell walls of plants. It accounts for about 20% (by weight) of the primary cell walls and about 50% of the secondary cell walls. The primary structure of cellulose is a linear array of D-glucose joined by beta (1,4) glycosyl linkage. The biosynthesis of cellulose is catalyzed by the cellulose synthase enzyme complex which is visualized as rosettes located in the plasma membrane. It is proposed that each rosette is composed of six subunits, and each rosette subunit in turn is composed of 6 cellulose synthases. Each individual cellulose synthase catalyzes the formation of one glucan chain which then associates with neighbor chains of the same rosette to form cellulose microfibrils [PMID 12514238]. In Arabidopsis, at least six cellulose synthase genes were shown to be required in cellulose synthesis. CesA1, CesA3, and CesA6 are involved in cellulose biosynthesis in the primary walls. CesA4, CesA7, and CesA8 are involved in cellulose synthesis in the secondary walls. Mutant and mutant complementation analysis indicate that these isoforms of cellulose synthase are not functionally redundant. UDP-glucose channeled from sucrose degradation is the substrate for cellulose synthesis. It was hypothesized that cellulose synthesis needs a primer. Recent work in cotton has shown that sitosterol-beta-glucose can serve as a primer. UDP-glucose can be used to form sterol cellodextrins from sitosterol-beta-glucose, presumably catalyzed by a cellulose synthase [PMID 11778054]. In addition to cellulose synthase, endo-1,4-beta-glucanase is also required in cellulose biosynthesis. It is possibly involved in trimming off defective glucans from the growing microfibrils, or cleaving off the sitosterol-beta-glucose primer from the growing glucan chains [PMID 11351091].
